MNXR204332: reaction in the MetaNetX namespace

Reaction: PMF (MNXM01) [side 1] + Lipoxin B4 (MNXM1560302) [side 1] = PMF (MNXM01) [side 2] + Lipoxin B4 (MNXM1560302) [side 2]
Mass and charge balanced. Transport between compartments.
Compounds:
- PMF (MNXM01; mnx:PMF), H, charge 1, SMILES [H+]
- Lipoxin B4 (MNXM1560302; vmhM:C06315), C20H31O5, charge -1, SMILES CCCCC[C@H](O)[C@H](O)/C=C/C=C/C=CC=C[C@@H](O)CCCC(=O)[O-]

The same reaction in each source database:
- VMH C06315t: h [cytosol] + Lipoxin B4 [cytosol] => h [extracellular] + Lipoxin B4 [extracellular]
